# CALCA
Organism: Homo sapiens
Protein name: Calcitonin gene-related peptide 1

Receptors in cell-cell communication lists:
CALCR (Calcitonin receptor): listed by Baccin 2019 (via LIANA), CellChatDB (via LIANA), CellChatDB v2, CellPhoneDB (via LIANA), CellPhoneDB v5, CellTalkDB, Cellinker (via LIANA), ConnectomeDB2025, EMBRACE (via LIANA), Guide to Pharmacology (via LIANA), ICELLNET (via LIANA), ICELLNET v2, LIANA consensus, LRdb, NicheNet v1, NicheNet v2, OmniPath ligrecextra, Pavlicev 2017, Qiao 2014, Ramilowski 2015, connectomeDB2020, iTALK; CALCR signalling; secreted signaling; KEGG: hsa04080; Signaling by Calcitonin; ligand-receptor; secreted ligand; literature supported; stimulation; PMID 7476993, 6148938, 1331173, 2158663, 15692146, 11023820, 9487987, 14722252, 7588285, 12565884, 10342886, 11033437, 16531504, 26125036, 35324283, 38603770
CALCRL (Calcitonin gene-related peptide type 1 receptor): listed by Baccin 2019 (via LIANA), CellChatDB (via LIANA), CellChatDB v2, CellTalkDB, Cellinker (via LIANA), ConnectomeDB2025, EMBRACE (via LIANA), Guide to Pharmacology (via LIANA), LRdb, NicheNet v1, NicheNet v2, OmniPath ligrecextra, Qiao 2014, Ramilowski 2015, connectomeDB2020, iTALK; CALCR signalling; secreted signaling; KEGG: hsa04080; secreted ligand; literature supported; stimulation; PMID 9620797, 8626685, 14668209, 3001670, 12234182, 23597562, 10347248, 11693189, 30209400, 16293613, 33602864, 17145710
RAMP1 (Receptor activity-modifying protein 1): listed by Baccin 2019 (via LIANA), CellTalkDB, Cellinker (via LIANA), ConnectomeDB2025, EMBRACE (via LIANA), Guide to Pharmacology (via LIANA), LRdb, NicheNet v1, NicheNet v2, OmniPath ligrecextra, Qiao 2014, Ramilowski 2015, connectomeDB2020, iTALK; secreted ligand; literature supported; stimulation; PMID 9620797, 12234182, 11023820, 12565884, 14722252, 15692146, 16531504, 18599553, 26125036, 30139742, 11033437, 30209400, 11693189, 33602864, 38603770
RAMP2 (Receptor activity-modifying protein 2): listed by Baccin 2019 (via LIANA), CellTalkDB, Cellinker (via LIANA), ConnectomeDB2025, EMBRACE (via LIANA), Guide to Pharmacology (via LIANA), LRdb, NicheNet v1, NicheNet v2, OmniPath ligrecextra, Qiao 2014, Ramilowski 2015, connectomeDB2020, iTALK; secreted ligand; literature supported; predicted; stimulation; PMID 16531504, 35324283, 11033437, 30139742, 9620797, 14722252, 12565884, 15692146
RAMP3 (Receptor activity-modifying protein 3): listed by CellTalkDB, Cellinker (via LIANA), ConnectomeDB2025, Guide to Pharmacology (via LIANA), LRdb, NicheNet v1, NicheNet v2, OmniPath ligrecextra; predicted; stimulation; PMID 30139742, 12565884, 14722252, 15692146, 18599553, 11033437, 11693189, 10347248
ADCYAP1R1 (Pituitary adenylate cyclase-activating polypeptide type I receptor): listed by CellTalkDB, LIANA consensus, LRdb, NicheNet v1, OmniPath ligrecextra; predicted; PMID 32196115
ADRB2 (Beta-2 adrenergic receptor): listed by CellTalkDB, LIANA consensus, LRdb, NicheNet v1, OmniPath ligrecextra; predicted; PMID 32196115
ADRB3 (Beta-3 adrenergic receptor): listed by CellTalkDB, LIANA consensus, LRdb, NicheNet v1, OmniPath ligrecextra; predicted; PMID 32196115
CALCRL+RAMP1: listed by CellPhoneDB v5, ICELLNET (via LIANA), ICELLNET v2, LIANA consensus, OmniPath ligrecextra; Signaling by Calcitonin; ligand-receptor; PMID 9620797, 15361343
GPR20 (G protein-coupled receptor 20): listed by CellTalkDB, LIANA consensus, LRdb, NicheNet v1, OmniPath ligrecextra; predicted; PMID 32196115
GPR84 (G protein-coupled receptor 84): listed by CellTalkDB, LIANA consensus, LRdb, NicheNet v1, OmniPath ligrecextra; predicted; PMID 32196115
PTH1R (Parathyroid hormone/parathyroid hormone-related peptide receptor): listed by CellTalkDB, LIANA consensus, LRdb, NicheNet v1, OmniPath ligrecextra; predicted; PMID 32196115
TSHR (Thyrotropin receptor): listed by CellTalkDB, LIANA consensus, LRdb, NicheNet v1, OmniPath ligrecextra; predicted; PMID 32196115
VIPR1 (Vasoactive intestinal polypeptide receptor 1): listed by CellTalkDB, LIANA consensus, LRdb, NicheNet v1, OmniPath ligrecextra; predicted; PMID 32196115
ACKR3 (Atypical chemokine receptor 3): listed by Cellinker (via LIANA), LIANA consensus
CALCRL+RAMP2: listed by ICELLNET (via LIANA), LIANA consensus
CALCRL+RAMP3: listed by ICELLNET (via LIANA), LIANA consensus
DCLK3 (Serine/threonine-protein kinase DCLK3): listed by Cellinker (via LIANA), LIANA consensus
ADORA2A (Adenosine receptor A2a): listed by NicheNet v1; predicted
ADORA2B (Adenosine receptor A2b): listed by NicheNet v1; predicted
ADRB1 (Beta-1 adrenergic receptor): listed by NicheNet v1; predicted
AVPR2 (Vasopressin V2 receptor): listed by NicheNet v1; predicted
CALCR+RAMP1: listed by CellChatDB v2; CALC signalling; secreted signaling; PMID 30741933, 18599553
CALCR+RAMP2: listed by CellChatDB v2; CALC signalling; secreted signaling; PMID 30741933, 18599553
CALCR+RAMP3: listed by CellChatDB v2; CALC signalling; secreted signaling; PMID 30741933, 18599553
CRCP (DNA-directed RNA polymerase III subunit RPC9): listed by ConnectomeDB2025; inferred from the human pair; PMID 22315449
CRHR1 (Corticotropin-releasing hormone receptor 1): listed by NicheNet v1; predicted
CRHR2 (Corticotropin-releasing hormone receptor 2): listed by NicheNet v1; predicted
DRD1 (Dopamine receptor D1): listed by NicheNet v1; predicted
DRD5 (Dopamine receptor D5): listed by NicheNet v1; predicted
FSHR (Follicle-stimulating hormone receptor): listed by NicheNet v1; predicted
GCGR (Glucagon receptor): listed by NicheNet v1; predicted
GHRHR (Growth hormone-releasing hormone receptor): listed by NicheNet v1; predicted
GIPR (Gastric inhibitory polypeptide receptor): listed by NicheNet v1; predicted
GLP1R (Glucagon-like peptide 1 receptor): listed by NicheNet v1; predicted
GLP2R (Glucagon-like peptide 2 receptor): listed by NicheNet v1; predicted
GPBAR1 (G protein-coupled bile acid receptor 1): listed by NicheNet v1; predicted
GPR15 (G protein-coupled receptor 15): listed by NicheNet v1; predicted
GPR150 (Probable G protein-coupled receptor 150): listed by NicheNet v1; predicted
GPR176 (G protein-coupled receptor 176): listed by NicheNet v1; predicted
GPR25 (C-X-C chemokine receptor GPR25): listed by NicheNet v1; predicted
GPR27 (Probable G protein-coupled receptor 27): listed by NicheNet v1; predicted
GPR45 (Probable G protein-coupled receptor 45): listed by NicheNet v1; predicted
GPR83 (G protein-coupled receptor 83): listed by NicheNet v1; predicted
HRH2 (Histamine H2 receptor): listed by NicheNet v1; predicted
HTR4 (5-hydroxytryptamine receptor 4): listed by NicheNet v1; predicted
HTR6 (5-hydroxytryptamine receptor 6): listed by NicheNet v1; predicted
HTR7 (5-hydroxytryptamine receptor 7): listed by NicheNet v1; predicted
LHCGR (Lutropin-choriogonadotropic hormone receptor): listed by NicheNet v1; predicted
MC1R (Melanocyte-stimulating hormone receptor): listed by NicheNet v1; predicted
MC2R (Adrenocorticotropic hormone receptor): listed by NicheNet v1; predicted
MC3R (Melanocortin receptor 3): listed by NicheNet v1; predicted
MC4R (Melanocortin receptor 4): listed by NicheNet v1; predicted
MC5R (Melanocortin receptor 5): listed by NicheNet v1; predicted
NPSR1 (Neuropeptide S receptor): listed by NicheNet v1; predicted
PTGDR (Prostaglandin D2 receptor): listed by NicheNet v1; predicted
PTGER2 (Prostaglandin E2 receptor EP2 subtype): listed by NicheNet v1; predicted
PTGER4 (Prostaglandin E2 receptor EP4 subtype): listed by NicheNet v1; predicted
PTGIR (Prostacyclin receptor): listed by NicheNet v1; predicted
PTH2R (Parathyroid hormone 2 receptor): listed by NicheNet v1; predicted
RXFP1 (Relaxin receptor 1): listed by NicheNet v1; predicted
RXFP2 (Relaxin receptor 2): listed by NicheNet v1; predicted
SCTR (Secretin receptor): listed by NicheNet v1; predicted
TAAR1 (Trace amine-associated receptor 1): listed by NicheNet v1; predicted
VIPR2 (Vasoactive intestinal polypeptide receptor 2): listed by NicheNet v1; predicted